EC 3.2.1.49: alpha-N-acetylgalactosaminidase

Other names: alpha-galactosidase B; alpha-GalNAcase; alpha-NAGA
Class: Hydrolases (EC 3.-.-.-) > Glycosylases (EC 3.2.-.-) > Glycosidases, i.e. enzymes hydrolyzing O- and S-glycosyl compounds (EC 3.2.1.-)
Reaction catalysed:
- Cleavage of non-reducing alpha-(1->3)-N-acetylgalactosamine residues from human blood group A and AB mucin glycoproteins, Forssman hapten and blood group A lacto series glycolipids
Rhea reactions: an N-acetyl-alpha-D-galactosaminyl-(1->3)-[alpha-L-fucosyl-(1->2)]-beta-D-galactosyl derivative + H2O = an alpha-L-fucosyl-(1->2)-beta-D-galactosyl derivative + N-acetyl-D-galactosamine (RHEA:15085)
Comments:
- The human lysosomal enzyme is involved in the degradation of blood type A epitope.
Cofactors recorded on its proteins: NAD(+) (4)

Swiss-Prot proteins (10 in 10 organisms):
- Bacteroides fragilis (strain ATCC 25285 / DSM 2151 / CCUG 4856 / JCM 11019 / LMG 10263 / NCTC 9343 / Onslow / VPI 2553 / EN-2): BF0874 (Q5LGW9)
- Bos indicus (Zebu): NAGA (P83127)
- Bos taurus (Bovine): NAGA (Q58DH9)
- Elizabethkingia meningoseptica (Chryseobacterium meningosepticum): nagA (A4Q8F7)
- Gallus gallus (Chicken): NAGA (Q90744)
- Homo sapiens (Human): NAGA (P17050)
- Mus musculus (Mouse): Naga (Q9QWR8)
- Rattus norvegicus (Rat): Naga (Q66H12)
- Shewanella oneidensis (strain ATCC 700550 / JCM 31522 / CIP 106686 / LMG 19005 / NCIMB 14063 / MR-1): nagA (Q8ECL7)
- Tannerella forsythia (Bacteroides forsythus): nagA (A4Q8G1)
